Pathway figure: MAPK signaling pathway. The red nodes represent CN–NI-related genes
Paper: Integrating network pharmacology and an experimental validation strategy elucidates the protective effect and mechanism of callicarpa nudiflora against neuroinflammation. Guodong Yang, et al. RSC Adv. 2022 Oct 27;12(48):31124-31141. PMC9620778, F8
Possible Homo sapiens genes, matched automatically to the figure's text: STH, FAS, CD14, GAL, TRAF2, DAXX, COIL, MAX, APP
Possible Mus musculus genes, matched automatically to the figure's text: sho, di, Fas, Cd14, Gal, Traf2, Daxx, Rep1, fa, Coil, ap, Apk, Pat, Max, App

Caption: Schematic diagram of MAPK signaling pathway. The red nodes represent CN–NI-related genes.
